Glycolysis, C-fixation, pyruvate, purine metab. in an organism that the file does not name
Subsystem of OptFlux repository model iJK849, a genome-scale metabolic model of an organism that the file does not name. It holds 1 reaction.

reaction | equation | compartment | EC | gene rule | PMID
pyruvate kinase, plastid | ADP C10H12N5O10P2 + pep + 2 H+ -> ATP C10H12N5O13P3 + pyr | compartment p | - | - | -